#  2-isopropylmalate synthase

Organism: Saccharomyces cerevisiae S288C

## Subunits
2-isopropylmalate synthase (LEU4, UniProt P06208), EC 2.3.3.13. Catalyzes the condensation of the acetyl group of acetyl-CoA with 3-methyl-2-oxobutanoate (2-oxoisovalerate) to form 3-carboxy-3-hydroxy-4-methylpentanoate (2-isopropylmalate).
2-isopropylmalate synthase LEU9 (LEU9, UniProt Q12166), EC 2.3.3.13. Catalyzes the condensation of the acetyl group of acetyl-CoA with 3-methyl-2-oxobutanoate (2-oxoisovalerate) to form 3-carboxy-3-hydroxy-4-methylpentanoate (2-isopropylmalate). Redundant to LEU4, responsible of about 20% of alpha-IPMS activity. Involved in leucine synthesis.

## Reactions catalysed
2-Isopropylmalic acid + Coenzyme A <=> Acetyl-CoA + Water + α-Ketoisovaleric acid